Bmx: innate immunity interactions
Curated in InnateDB. Organism: Mus musculus.

TNFRSF1B interacts with Bmx (physical association). anti tag coimmunoprecipitation, endothelial cell, aorta endothelium, PMID 12370298